Reaction: PMF (MNXM01) [side 1] + 4-hydroxy-L-threonine (MNXM1802) [side 1] = PMF (MNXM01) [side 2] + 4-hydroxy-L-threonine (MNXM1802) [side 2]
Mass and charge balanced. Transport between compartments.

The same reaction in each source database:
- BiGG: 4-Hydroxy-L-threonine [cytosol] + H+ [cytosol] = H+ [periplasm] + 4-Hydroxy-L-threonine [periplasm]

Names: 4-hydroxy-L-threonine transport

Source identifiers: BiGG 4HTHRtrpp
MetaNetX MNXR95026
